MEIG1-PACRG complex
Homo sapiens, CORUM

The MEIG1-PACRG complex in the manchette, a unique structure at the base of elongating spermatids, is essential for building the sperm flagella. Association between MEIG1 and PACRG was also shown in mice by fluorescence microscopy (PMID: 25715396)

Functions: sperm axoneme assembly; manchette assembly
Cell line: In vitro
Purification: x-ray crystallography; fluorescence microscopy
Reference: PMID 33529594

Subunits (2):
- MEIG1 (meiosis/spermiogenesis associated 1): Meiosis expressed gene 1 protein homolog
- PACRG (parkin coregulated): Parkin coregulated gene protein
